emamectin
Mus musculus, Comparative Toxicogenomics Database, MeSH C443359

Emamectin results in decreased activity of protein:
- Abcb1a, Abcc1 (PMID 25865432)

Interactions in context:
- emamectin inhibits the reaction [ABCB1A protein results in increased transport of bisbenzimide ethoxide trihydrochloride] (PMID 25865432)
- emamectin inhibits the reaction [ABCC1 protein results in increased transport of bisbenzimide ethoxide trihydrochloride] (PMID 25865432)
